Organism: Arabidopsis thaliana

Ligands in cell-cell communication lists:
- SEC8 (Exocyst complex component SEC8): listed by PlantPhoneDB; from BIOGRID
- SKU5 (Monocopper oxidase-like protein SKU5): listed by PlantPhoneDB; from BIOGRID

Receptor: AMT1;3